L-aminoadipate-semialdehyde dehydrogenase-phosphopantetheinyl transferase (gene AASDHPPT, UniProt Q9NRN7, HMDBP11565, locus 11q22); also called 4'-phosphopantetheinyl transferase, AASD-PPT, Alpha-aminoadipic semialdehyde dehydrogenase-phosphopantetheinyl transferase, LYS5 ortholog

Organism: Homo sapiens
Type: enzyme
EC: 2.7.8.7
Location: Cytoplasm
General function: Involved in magnesium ion binding
Specific function: Catalyzes the post-translational modification of target proteins by phosphopantetheine. Can transfer the 4'-phosphopantetheine moiety from coenzyme A to a serine residue of a broad range of acceptors, such as the acyl carrier domain of FASN.
Domains: ACPS (PF01648)

Reactions
CoA-[4'-phosphopantetheine] + apo-[acyl-carrier-protein] = Adenosine 3',5'-diphosphate + holo-[acyl-carrier-protein] (experimental data)
Coenzyme A+Apo-[acyl-carrier-protein] = Adenosine 3',5'-diphosphate + Acyl-carrier protein (experimental data; R01625)

Pathways
Pantothenate and CoA biosynthesis (map00770)

Associated metabolites
Adenosine monophosphate; NADP; NADPH; Pyrophosphate; Aminoadipic acid; Adenosine triphosphate; NAD; NADH; Water; Phosphate; L-2-Aminoadipate adenylate; CoA-[4'-phosphopantetheine]; Adenosine 3',5'-diphosphate; Coenzyme A

Gene Ontology
Biological process: pantothenate metabolic process; macromolecule biosynthetic process
Cellular component: cytosol
Function: holo-[acyl-carrier-protein] synthase activity; phosphotransferase activity, for other substituted phosphate groups; ion binding; transferase activity, transferring phosphorus-containing groups; magnesium ion binding; transferase activity; catalytic activity; binding; metal ion binding; cation binding
Molecular function: holo-[acyl-carrier-protein] synthase activity; magnesium ion binding
Process: metabolic process; biosynthetic process; macromolecule biosynthetic process

References
PMID 14702039, PMID 15489334, PMID 10931946, PMID 18669648, PMID 17525332, PMID 18022563, PMID 17974005, PMID 11042152, PMID 10810093, PMID 11286508, PMID 12815048